Relations of Homo sapiens SLC28A1 in Comparative Toxicogenomics Database, through Pathway Commons
Pathway Commons computed the links between genes from records about chemicals. Many just mean that two genes share a chemical or a treatment in the cited papers.

SLC28A1 changes the state of CASP3 [PMID 8700147, 8713072, 9124315, 27374097]; CASP9 [PMID 8700147, 8713072, 9124315, 27374097]; CCNA1 [PMID 17698632, 19139132]; CREB1 [PMID 19139132, 19155497]; DNMT1 [PMID 19139132, 35066776]; DNMT3A [PMID 19139132, 35066776]; DNMT3B [PMID 19139132, 35066776]; ETS1 [PMID 18945643, 19139132]; GZMB [PMID 19139132, 19394699]; H3-4 [PMID 17698632, 19139132]; H4C1 [PMID 17698632, 19139132]; H4C11 [PMID 17698632, 19139132]; H4C12 [PMID 17698632, 19139132]; H4C13 [PMID 17698632, 19139132]; H4C14 [PMID 17698632, 19139132]; H4C15 [PMID 17698632, 19139132]; H4C16 [PMID 17698632, 19139132]; H4C2 [PMID 17698632, 19139132]; H4C3 [PMID 17698632, 19139132]; H4C4 [PMID 17698632, 19139132]; H4C5 [PMID 17698632, 19139132]; H4C6 [PMID 17698632, 19139132]; H4C8 [PMID 17698632, 19139132]; H4C9 [PMID 17698632, 19139132]; IL6 [PMID 18443271, 19139132].
SLC28A1 changes the state of KIR2DL2 [PMID 18945643, 19139132]; KIR2DL4 [PMID 18945643, 19139132]; MECP2 [PMID 17698632, 19139132]; MIR497 [PMID 19139132, 35066776]; PPP2CA [PMID 19139132, 19155497]; PRF1 [PMID 19139132, 19394699]; RUNX1 [PMID 18945643, 19139132]; SP1 [PMID 18945643, 19139132]; TP53 [PMID 19139132, 35435491].
SLC28A1 is affected by CGP 52608 [PMID 28238834]; N-Nitrosopyrrolidine [PMID 32234424]; Resveratrol [PMID 23557933]; Rosiglitazone [PMID 25572481]; adenosine [PMID 9124315]; aflatoxin B1 [PMID 20106945, 27153756, 30157460]; atrazine [PMID 22378314]; benzo[a]pyrene [PMID 27901495, 32234424]; bisphenol A [PMID 31601247]; butanal [PMID 26079696]; clothianidin [PMID 31626844]; cyclosporin A [PMID 20106945]; cytarabine [PMID 10772724]; cytidine [PMID 9124315]; formaldehyde [PMID 27905399]; fulvestrant [PMID 31601247]; gemcitabine [PMID 10772724]; lamivudine [PMID 10772724]; paracetamol [PMID 21420995, 29067470, 33387578]; perfluorononanoic acid [PMID 32588087]; sodium arsenite [PMID 29301061, 37682722]; sodium atom [PMID 9124315, 19139132]; thymidine [PMID 9124315]; tris(2-butoxyethyl) phosphate [PMID 29024780]; urethane [PMID 28818685].
SLC28A1 is affected by valproic acid [PMID 29154799]; zidovudine [PMID 8713072, 9124315].
SLC28A1 is in a complex with RORA.